(4Z,7Z,10Z,13Z,16Z)-docosapentaenoate + 2 O2 = (10,17S)-dihydroperoxy-(4Z,7Z,11Z,13Z,15E)-docosapentaenoate
Rhea reaction RHEA:51140

Participants:
- (4Z,7Z,10Z,13Z,16Z)-docosapentaenoate: CHEBI:77226; formula C22H33O2, charge -1; SMILES CCCCC/C=C\C/C=C\C/C=C\C/C=C\C/C=C\CCC(=O)[O-]
- 2 x O2 [dioxygen]: CHEBI:15379; formula O2, charge 0; SMILES O=O
- (10,17S)-dihydroperoxy-(4Z,7Z,11Z,13Z,15E)-docosapentaenoate [(4Z,7Z,11Z,13Z,15E,17S)-10,17-bis(hydroperoxy)docosapentaenoate]: CHEBI:133949; formula C22H33O6, charge -1; SMILES CCCCC[C@@H](/C=C/C=C\C=C/C(C/C=C\C/C=C\CCC(=O)[O-])OO)OO
Reaction SMILES (left to right): CCCCC/C=C\C/C=C\C/C=C\C/C=C\C/C=C\CCC(=O)[O-].O=O.O=O>>CCCCC[C@@H](/C=C/C=C\C=C/C(C/C=C\C/C=C\CCC(=O)[O-])OO)OO
Status: approved, chemically balanced.

Literature: PMID:19324874
